Regulon: narP regulon
Species: Escherichia coli K-12 MG1655
Database: CoryneRegNet 7
Regulator gene: b2193, DNA-binding transcriptional dual regulator NarP

Activated targets (15):
Operon starting at b4070
  - nrfG (b4076), putative formate-dependent nitrite reductase complex subunit NrfG: experimental (RegulonDB)
  - nrfD (b4073), putative menaquinol-cytochrome c reductase subunit NrfD: experimental (RegulonDB)
  - nrfB (b4071), periplasmic nitrite reductase penta-heme c-type cytochrome: experimental (RegulonDB)
  - nrfF (b4075), putative formate-dependent nitrite reductase complex subunit NrfF: experimental (RegulonDB)
  - nrfC (b4072), putative menaquinol-cytochrome c reductase 4Fe-4S subunit: experimental (RegulonDB)
  - nrfE (b4074), putative cytochrome c-type biogenesis protein NrfE: experimental (RegulonDB)
  - nrfA (b4070), cytochrome c552 nitrite reductase: site CTGACTAACTCTAAAG and TCTAAAGTGGTATTTT, experimental (RegulonDB)
Operon starting at b1797
  - yoaG (b1796), DUF1869 domain-containing protein YoaG: experimental (RegulonDB)
  - yeaR (b1797), DUF1971 domain-containing protein YeaR: site TTAAATACCATTTATT and ATTTATTGGTTACTTT, experimental (RegulonDB)
- fdhF (b4079), formate dehydrogenase H: experimental (RegulonDB)
Operon starting at b3365
  - nirD (b3366), nitrite reductase (NADH) small subunit: experimental (RegulonDB)
  - cysG (b3368), siroheme synthase: experimental (RegulonDB)
  - nirB (b3365), nitrite reductase (NADH) large subunit: site CATTAAGGAGTATATA and CAATATACCCATTAAG, experimental (RegulonDB)
  - nirC (b3367), nitrite transporter NirC: experimental (RegulonDB)
- ytfE (b4209): site AGCTATAACCCTTACG and CCTTACGTAGCAGAGG, experimental (RegulonDB)

Repressed targets (18):
Operon starting at b1674
  - ydhX (b1671), putative 4Fe-4S ferredoxin-like protein YdhX: experimental (RegulonDB)
  - ydhT (b1669), uncharacterized protein YdhT: experimental (RegulonDB)
  - ydhU (b1670), putative cytochrome YdhU: experimental (RegulonDB)
  - ydhW (b1672), uncharacterized protein YdhW: experimental (RegulonDB)
  - ydhV (b1673), putative oxidoreductase YdhV: experimental (RegulonDB)
  - ydhY (b1674), putative 4Fe-4S ferredoxin-like protein YdhY: site TAATCCT and ATGGTTA, experimental (RegulonDB)
Operon starting at b2710
  - norV (b2710), anaerobic nitric oxide reductase flavorubredoxin: site TTGACTACTCATTAAT and CATTAATGGGCATAAT, experimental (RegulonDB)
  - norW (b2711), NADH:flavorubredoxin reductase: experimental (RegulonDB)
- ydeP (b1501), putative oxidoreductase YdeP: experimental (RegulonDB)
Operon starting at b0972
  - hyaE (b0976), putative HyaA chaperone: experimental (RegulonDB)
  - hyaC (b0974), hydrogenase 1 cytochrome b subunit: experimental (RegulonDB)
  - hyaB (b0973), hydrogenase 1 large subunit: experimental (RegulonDB)
  - hyaF (b0977), protein HyaF: experimental (RegulonDB)
  - hyaD (b0975), putative hydrogenase 1 maturation protease HyaD: experimental (RegulonDB)
  - hyaA (b0972), hydrogenase 1 small subunit: site TTCACTACGCTTTATT and AACAATACTTTCTGGC, experimental (RegulonDB)
Operon starting at b1474
  - fdnG (b1474), formate dehydrogenase N subunit alpha: site TTTTCTACCGCTATTG and GCTATTGAGGTAGGTC, experimental (RegulonDB)
  - fdnH (b1475), formate dehydrogenase N subunit beta: experimental (RegulonDB)
  - fdnI (b1476), formate dehydrogenase N subunit gamma: experimental (RegulonDB)

Targets with both effects (15):
Operon starting at b2208
  - napD (b2207), NapA signal peptide-binding chaperone NapD: experimental (RegulonDB)
  - napC (b2202), periplasmic nitrate reductase cytochrome c protein: experimental (RegulonDB)
  - napA (b2206), periplasmic nitrate reductase subunit NapA: experimental (RegulonDB)
  - ccmC (b2199), cytochrome c maturation protein C: experimental (RegulonDB)
  - napG (b2205), ferredoxin-type protein NapG: experimental (RegulonDB)
  - ccmH (b2194), holocytochrome c synthase CcmH component: experimental (RegulonDB)
  - ccmF (b2196), holocytochrome c synthase CcmF component: experimental (RegulonDB)
  - ccmD (b2198), cytochrome c maturation protein D: experimental (RegulonDB)
  - ccmA (b2201), cytochrome c maturation protein A: experimental (RegulonDB)
  - ccmG (b2195), thiol:disulfide oxidoreductase CcmG: experimental (RegulonDB)
  - napF (b2208), ferredoxin-type protein: site ATGCATACCCCGATCG and CCGATCGGGGTAAAAC, experimental (RegulonDB)
  - ccmE (b2197), periplasmic heme chaperone: experimental (RegulonDB)
  - ccmB (b2200), cytochrome c maturation protein B: experimental (RegulonDB)
  - napH (b2204), ferredoxin-type protein NapH: experimental (RegulonDB)
  - napB (b2203), periplasmic nitrate reductase cytochrome c550 protein: experimental (RegulonDB)
